OptFlux repository model iCyj826: Ascorbate and aldarate metabolism
Organism: an organism that the file does not name
2 reactions and 1 gene.
The model file names no subsystems; reactions are grouped by the subsystem or pathway that their identifiers have in BiGG, VMH, KEGG or MetaCyc, so a group may be only a fragment of its pathway.

reaction | equation | compartment | EC | gene rule | PMID
rxn03275: L-Dehydroascorbate lactonohydrolase | H2O + Dehydroascorbate <=> H+ + 2,3-Dioxo-L-gulonate | cytosol | 3.1.1.17 | Cyan7822_6104 | -
rxn02100: L-Gulono-1,4-lactone lactonohydrolase | H2O + L-Gulonolactone => H+ + Gulonate | cytosol | 3.1.1.17 | Cyan7822_6104 | -